Relations of Homo sapiens HNRNPK in Comparative Toxicogenomics Database, through Pathway Commons
This database curates links between chemicals and genes. Its gene-to-gene pairs are inferred by rule, often only because both genes are linked to the same chemical, so the cited papers may not show a direct effect.

HNRNPK has its expression controlled by FGF2 [PMID 37664457]; NAT10 [PMID 35877022]; PRKCD [PMID 19747914].
HNRNPK has its state changed by ATOX1 [PMID 15359738, 32278528]; ATP7A [PMID 11350187, 14985339, 15359738, 15467011, 15923132, 21336677 and 5 more]; ATP7B [PMID 15359738, 16549536, 24368744, 24522273, 32278528]; CLDN3 [PMID 15359738, 23053666]; CLDN4 [PMID 15359738, 23053666]; MTHFR [PMID 15359738, 24583748]; OGA; PRKCD [PMID 10329716, 19747914, 25104022]; SCO1 [PMID 15359738, 21563821]; SCO2 [PMID 15359738, 21563821, 23345593]; SELENBP1 [PMID 15359738, 23720494]; SLC31A1 [PMID 15359738, 25594011, 32278528]; SLC31A2 [PMID 15359738, 24522273]; SMIM1 [PMID 15359738, 23720494].
HNRNPK is affected by 17beta-hydroxy-17-methylestra-4,9,11-trien-3-one [PMID 17152098]; 2-methylcholine [PMID 21179406]; 3',5'-cyclic UMP; Arsenic [PMID 25110733]; Arsenic Trioxide [PMID 19364129, 19747914, 25419056]; Bisphenol B [PMID 34186270]; CGP 52608 [PMID 28238834]; Copper; Cuprizon [PMID 34122009]; FR900359 [PMID 37730182]; N-benzyloxycarbonyl-L-leucyl-L-leucyl-L-leucinal [PMID 19747914]; artenimol; benzatropine [PMID 34122009]; benzo[a]pyrene [PMID 20097212, 24464499]; bisphenol A [PMID 20219716, 34186270]; bisphenol F [PMID 34186270]; bufalin [PMID 23091618]; caffeine [PMID 31195006, 35688186]; cannabidiol [PMID 34122009]; chloromethylisothiazolinone [PMID 29267982]; cinnamaldehyde [PMID 29267982]; clothianidin [PMID 31626844]; cobalt dichloride [PMID 19320972]; copper(II) oxide [PMID 25470785]; coumarin [PMID 35688186].
HNRNPK is affected by cyclophosphamide [PMID 17475930]; disodium selenite [PMID 18175754]; doxorubicin [PMID 19747914]; enzyme inhibitor [PMID 23301498]; ethanol [PMID 20621659, 29432896]; haloperidol [PMID 34122009]; hexadecanoic acid [PMID 28073184]; isobutanol [PMID 29432896]; ivermectin [PMID 32959892]; metformin [PMID 29309887]; paclitaxel [PMID 29309887]; perfluorooctanoic acid [PMID 22609092]; phenethyl isothiocyanate; quartz [PMID 27917503]; quercetin [PMID 35688186]; ribonucleotide; rottlerin [PMID 19747914]; silicon dioxide [PMID 27917503]; sodium arsenite [PMID 20050688]; sulforaphane; trichostatin A [PMID 28542535]; valproic acid [PMID 29154799]; withaferin A [PMID 25236891].
HNRNPK is in a complex with RORA.